L-kynurenine:2-oxoglutarate aminotransferase
KEGG reaction R01956

Equation:
L-Kynurenine + 2-Oxoglutarate <=> 4-(2-Aminophenyl)-2,4-dioxobutanoate + L-Glutamate

Compounds:
- L-Glutamate (C00025, C5H9NO4)
- 2-Oxoglutarate (C00026, C5H6O5)
- L-Kynurenine (C00328, C10H12N2O3)
- 4-(2-Aminophenyl)-2,4-dioxobutanoate (C01252, C10H9NO4)

Substrate-product pairs:
- L-Glutamate / 2-Oxoglutarate (RC00006)
- L-Kynurenine / 4-(2-Aminophenyl)-2,4-dioxobutanoate (RC00006)

Pathways:
- Tryptophan metabolism (map00380)
- Metabolic pathways (map01100)

Enzymes:
- kynurenine---oxoglutarate transaminase (EC 2.6.1.7)

Orthologs:
- kynurenine---oxoglutarate transaminase / cysteine-S-conjugate beta-lyase / glutamine---phenylpyruvate transaminase (CCBL, K00816): human KYAT3, KYAT1
- kynurenine/2-aminoadipate aminotransferase (AADAT, KAT2, K00825): human AADAT
- kynurenine aminotransferase (BNA3, K14264): budding yeast BNA3

Comment:
- the first step of two-step reaction (see R12688, R01956+R03445)

Cross-references:
- RHEA: 20967
